IMP biosynthesis via de novo pathway in Trichormus variabilis (strain ATCC 29413 / PCC 7937) (Anabaena variabilis)

Class: Purine metabolism

Sub-pathway: 5-amino-1-(5-phospho-D-ribosyl)imidazole-4-carboxamide from 5-amino-1-(5-phospho-D-ribosyl)imidazole-4-carboxylate
Step 1 of 2: Phosphoribosylaminoimidazole-succinocarboxamide synthase, gene purC (Ava_0093), UniProt Q3MH17, EC 6.3.2.6
  5-amino-1-(5-phospho-D-ribosyl)imidazole-4-carboxylate + L-aspartate + ATP = (2S)-2-[5-amino-1-(5-phospho-beta-D-ribosyl)imidazole-4-carboxamido]succinate + ADP + phosphate + 2 H(+) [RHEA:22628]
  Evidence for the pathway: by sequence model

Sub-pathway: 5-formamido-1-(5-phospho-D-ribosyl)imidazole-4-carboxamide from 5-amino-1-(5-phospho-D-ribosyl)imidazole-4-carboxamide (10-formyl THF route)
Step 1 of 1: Bifunctional purine biosynthesis protein PurH, gene purH (Ava_3818), UniProt Q3M6G3, EC 2.1.2.3, 3.5.4.10
  (6R)-10-formyltetrahydrofolate + 5-amino-1-(5-phospho-beta-D-ribosyl)imidazole-4-carboxamide = 5-formamido-1-(5-phospho-D-ribosyl)imidazole-4-carboxamide + (6S)-5,6,7,8-tetrahydrofolate [RHEA:22192]
  IMP + H2O = 5-formamido-1-(5-phospho-D-ribosyl)imidazole-4-carboxamide [RHEA:18445]
  Evidence for the pathway: by sequence model

Sub-pathway: IMP from 5-formamido-1-(5-phospho-D-ribosyl)imidazole-4-carboxamide
Step 1 of 1: Bifunctional purine biosynthesis protein PurH, gene purH (Ava_3818), UniProt Q3M6G3, EC 2.1.2.3, 3.5.4.10
  (6R)-10-formyltetrahydrofolate + 5-amino-1-(5-phospho-beta-D-ribosyl)imidazole-4-carboxamide = 5-formamido-1-(5-phospho-D-ribosyl)imidazole-4-carboxamide + (6S)-5,6,7,8-tetrahydrofolate [RHEA:22192]
  IMP + H2O = 5-formamido-1-(5-phospho-D-ribosyl)imidazole-4-carboxamide [RHEA:18445]
  Evidence for the pathway: by sequence model

Sub-pathway: N(2)-formyl-N(1)-(5-phospho-D-ribosyl)glycinamide from N(1)-(5-phospho-D-ribosyl)glycinamide (formate route)
Step 1 of 1: Formate-dependent phosphoribosylglycinamide formyltransferase, gene purT (Ava_3022), UniProt Q3M8Q4, EC 6.3.1.21
  N(1)-(5-phospho-beta-D-ribosyl)glycinamide + formate + ATP => N(2)-formyl-N(1)-(5-phospho-beta-D-ribosyl)glycinamide + ADP + phosphate + H(+) [RHEA:24829]
  Function: Involved in the de novo purine biosynthesis. Catalyzes the transfer of formate to 5-phospho-ribosyl-glycinamide (GAR), producing 5-phospho-ribosyl-N-formylglycinamide (FGAR). Formate is provided by PurU via hydrolysis of 10-formyl-tetrahydrofolate.
  Evidence for the pathway: by sequence model

Sub-pathway: 5-amino-1-(5-phospho-D-ribosyl)imidazole from N(2)-formyl-N(1)-(5-phospho-D-ribosyl)glycinamide
Step 1 of 2: Phosphoribosylformylglycinamidine synthase subunit PurL, gene purL (Ava_3636), UniProt Q3M6Z4, EC 6.3.5.3
  N(2)-formyl-N(1)-(5-phospho-beta-D-ribosyl)glycinamide + L-glutamine + ATP + H2O = 2-formamido-N(1)-(5-O-phospho-beta-D-ribosyl)acetamidine + L-glutamate + ADP + phosphate + H(+) [RHEA:17129]
  Location: Cytoplasm
  Function: Part of the phosphoribosylformylglycinamidine synthase complex involved in the purines biosynthetic pathway. Catalyzes the ATP-dependent conversion of formylglycinamide ribonucleotide (FGAR) and glutamine to yield formylglycinamidine ribonucleotide (FGAM) and glutamate. The FGAM synthase complex is composed of three subunits. PurQ produces an ammonia molecule by converting glutamine to glutamate. PurL transfers the ammonia molecule to FGAR to form FGAM in an ATP-dependent manner. PurS interacts with PurQ and PurL and is thought to assist in the transfer of the ammonia molecule from PurQ to PurL.
  Evidence for the pathway: by sequence model
Step 1 of 2: Phosphoribosylformylglycinamidine synthase subunit PurQ, gene purQ (Ava_0407), UniProt Q3MG53, EC 6.3.5.3, 3.5.1.2
  N(2)-formyl-N(1)-(5-phospho-beta-D-ribosyl)glycinamide + L-glutamine + ATP + H2O = 2-formamido-N(1)-(5-O-phospho-beta-D-ribosyl)acetamidine + L-glutamate + ADP + phosphate + H(+) [RHEA:17129]
  L-glutamine + H2O = L-glutamate + NH4(+) [RHEA:15889]
  Location: Cytoplasm
  Function: Part of the phosphoribosylformylglycinamidine synthase complex involved in the purines biosynthetic pathway. Catalyzes the ATP-dependent conversion of formylglycinamide ribonucleotide (FGAR) and glutamine to yield formylglycinamidine ribonucleotide (FGAM) and glutamate. The FGAM synthase complex is composed of three subunits. PurQ produces an ammonia molecule by converting glutamine to glutamate. PurL transfers the ammonia molecule to FGAR to form FGAM in an ATP-dependent manner. PurS interacts with PurQ and PurL and is thought to assist in the transfer of the ammonia molecule from PurQ to PurL.
  Evidence for the pathway: by sequence model
